EC 1.14.13.216: asperlicin C monooxygenase

Reaction catalysed:
- asperlicin C + NADH + O2 + H(+) = asperlicin E + NAD(+) + H2O
- asperlicin C + NADPH + O2 + H(+) = asperlicin E + NADP(+) + H2O
Comments:
- The enzyme, characterized from the fungus Aspergillus alliaceus, contains an FAD cofactor.
- The enzyme inserts a hydroxyl group, leading to formation of a N-C bond that creates an additional cycle between the bicyclic indole and the tetracyclic core moieties, resulting in the heptacyclic asperlicin E.
Class: Oxidoreductases (EC 1.-.-.-) > Acting on paired donors, with incorporation or reduction of molecular oxygen. The oxygen incorporated need not be derived from O2 (EC 1.14.-.-) > With NADH or NADPH as one donor, and incorporation of one atom of oxygen (EC 1.14.13.-)
Rhea reactions: asperlicin C + NADH + O2 + H(+) = asperlicin E + NAD(+) + H2O (RHEA:49052); asperlicin C + NADPH + O2 + H(+) = asperlicin E + NADP(+) + H2O (RHEA:49056)
Cofactors recorded on its proteins: FAD (1)
Pathways recorded on its proteins:
- Secondary metabolite biosynthesis (1)

Swiss-Prot proteins (1 in 1 organisms):
- Petromyces alliaceus (Aspergillus alliaceus): aspB (P0DOW1)
